AAMP (angio-associated, migratory cell protein)
Signalling relations curated in SPIKE. Organism: Homo sapiens.

- Interacts with: NELFCD (IP) [PMID 16169070]